Mevaldate (cpd00574) in ModelSEED biochemistry

formula C6H9O4, charge -1, mass 146.0; SMILES CC(O)(CC=O)CC(=O)[O-]; InChIKey CWCYSIIDJAVQSK-ZCFIWIBFSA-M

Synonyms: (R)-mevaldate; (R)-mevaldic acid; Mevaldic acid; mevaldic acid

KEGG C00772; MetaCyc MEVALDATE

Formed in:
- NAD + Mevalonic acid <=> NADH + H+ + Mevaldate (rxn01608, EC 1.1.1.32)
- NADP + Mevalonic acid <=> NADPH + H+ + Mevaldate (rxn01609, EC 1.1.1.33)